LiuR regulon
Polaromonas naphthalenivorans CJ2, RegPrecise 3

Biological process: Branched-chain amino acid degradation
Regulator family: MerR
Regulator locus tag: Pnap_0453
Regulog: LiuR - Comamonadaceae
Regulator type: Transcription factor
Regulation mode: repressor
Size: 12 genes in 5 operons
Method: comparative genomics reconstruction; positions are relative to the first gene's start codon

Regulated operons:
- liuR. Sites: TTTGACGTTTACGTAAAC at -86 (score 6.3); GTTTACGTAAACGTAAGA at -80 (score 5.1). Genes: liuR (Pnap_0453): Predicted transcriptional regulator LiuR of leucine degradation pathway, MerR family.
- paaI-liuA-cah-aceK-ivdA-ivdC. Sites: ATTGACGTTTACGTAAAC at -74 (score 6.6); GTTTACGTAAACGTCAAG at -68 (score 5.1). Genes: paaI (Pnap_0454): Phenylacetic acid degradation protein paaI; liuA (Pnap_0455): Isovaleryl-CoA dehydrogenase (EC 1.3.99.10); Acyl-CoA dehydrogenase, short-chain specific (EC 1.3.99.2); cah (Pnap_0456): Carbonic anhydrase (EC 4.2.1.1); aceK (Pnap_0457): Isocitrate dehydrogenase phosphatase (EC 2.7.11.5)/kinase (EC 3.1.3.-); ivdA (Pnap_0458): Acetyl-CoA C-acyltransferase (EC 2.3.1.16); ivdC (Pnap_0459): Isovaleryl-CoA dehydrogenase (EC 1.3.99.10); Acyl-CoA dehydrogenase, short-chain specific (EC 1.3.99.2).
- mcm. Sites: GTTGACGTTTACGTAAAC at -81 (score 6.6); GTTTACGTAAACGTAATA at -75 (score 4.8). Genes: mcm (Pnap_3524): Methylmalonyl-CoA mutase (EC 5.4.99.2).
- etfB-etfA-acdH. Sites: GCTTACGTTTACGTCAAC at -50 (score 5.6); GTTTACGTCAACGTCAAT at -44 (score 5.1). Genes: etfB (Pnap_1223): Electron transfer flavoprotein, beta subunit; etfA (Pnap_1224): Electron transfer flavoprotein, alpha subunit; acdH (Pnap_1225): Acyl-CoA dehydrogenase (EC 1.3.99.3).
- paaH. Sites: ATTGACGTTGACGTAAAC at -86 (score 6.1); GTTGACGTAAACGTCAAA at -80 (score 5.5). Genes: paaH (Pnap_1609): 3-hydroxyacyl-CoA dehydrogenase.
